FAM87B (Homo sapiens): relations recorded in Comparative Toxicogenomics Database

FAM87B is affected by Resveratrol [PMID 23557933]; dexamethasone [PMID 25047013]; malathion [PMID 37047231].